Organism: Homo sapiens
Type: enzyme
EC: 5.2.1.8
Location: Mitochondrion matrix
General function: Involved in peptidyl-prolyl cis-trans isomerase activity
Specific function: PPIases accelerate the folding of proteins. It catalyzes the cis-trans isomerization of proline imidic peptide bonds in oligopeptides
Domains: Pro_isomerase (PF00160)

Associated metabolites
L-Proline (PMID 17139284, 17016423)

Gene Ontology
Function: catalytic activity; isomerase activity; cis-trans isomerase activity; peptidyl-prolyl cis-trans isomerase activity
Process: metabolic process; macromolecule metabolic process; protein metabolic process; cellular protein metabolic process; protein folding

References
PMID 15489334, PMID 19608861, PMID 15164054, PMID 1744118

Protein: Peptidyl-prolyl cis-trans isomerase F, mitochondrial (gene PPIF, UniProt P30405, HMDBP10690, locus 10q22-q23); also called Cyclophilin F, PPIase F, Rotamase F